# Mating hormone A-factor 1 (MFA1, UniProt P34165)

Organism: Saccharomyces cerevisiae S288C

## Function
The active factor is excreted into the culture medium by haploid cells of the A mating type and acts on cells of the opposite mating type (type alpha). It mediates the conjugation process between the two types by inhibiting the initiation of DNA synthesis in type alpha cells and synchronizing them with type A. - SGD

## Regulation
Mating hormone A-factor 1 activates (+) Pheromone a factor receptor